Pathway figure: A theoretical model of synergistic interactions between resveratrol and HDAC inhibitors is presented
Paper: Resveratrol Sensitizes Acute Myelogenous Leukemia Cells to Histone Deacetylase Inhibitors through Reactive Oxygen Species-Mediated Activation of the Extrinsic Apoptotic Pathway. Alae Yaseen, et al. Mol Pharmacol. 2012 Dec;82(6):1030-1041. PMC3502626, F7
Text mining of the figure suggests these Homo sapiens genes: SIRT1, RELA, CASP8, CASP9, CASP3

Caption: A theoretical model of synergistic interactions between resveratrol and HDAC inhibitors is presented. Resveratrol triggers multiple actions in human leukemia cells, including Sirt1 activation, ROS induction, and S-phase synchronization. Activation of Sirt1 blocks cytoprotective NF-κB activation by preventing HDACI-mediated p65 acetylation. In addition, resveratrol induces ROS generation, which, in conjunction with HDACIs, promotes up-regulation of DR5 and activation of the extrinsic apoptotic cascade, followed by release of mitochondrial death proteins (e.g., cytochrome c), thus fully engaging apoptotic signaling cascades. Alternatively, ROS may directly cause mitochondrial damage. Resveratrol synchronizes cells in S-phase and they may be particularly susceptible to HDACI- and/or ROS-mediated DNA damage, which contributes to the activation of cell death pathways. Casp, caspase; DSB, double-strand breaks; c, cytochrome c; Apaf, apoptotic protease-activating factor. Solid lines, prodeath signals; dashed lines, prosurvival signals.
